chlorpyrifos-methyl
Sus scrofa, Comparative Toxicogenomics Database, MeSH C007031

Chlorpyrifos-methyl results in decreased activity of protein:
- APEH (PMID 10953051)
